Fermt1 (MGI:MGI:2443583)
GO-CAM causal activity model. Organism: Mus musculus.

Annotated activities:
- Fermt1 has actin filament binding; occurs in fibroblast [direct assay: PMID 16876785]
- Fermt1 has actin filament binding; occurs in keratinocyte [direct assay: PMID 16876785]
Other statements:
- Fermt1 (located in focal adhesion (part of fibroblast)) [direct assay: PMID 16876785]
- Fermt1 (located in focal adhesion (part of keratinocyte)) [direct assay: PMID 16876785]